Reaction: Cyanide + S-Sulfo-L-cysteine <-> 3-Cyano-L-alanine + Thiosulfate (SABIO-RK)

Caenorhabditis elegans: cysteine synthase (EC 2.5.1.47), cysl-3 (O01592). Source: Biochemical properties of nematode O-acetylserine(thiol)lyase paralogs imply their distinct roles in hydrogen sulfide homeostasis (PMID 24100226).
  - S-Sulfo-L-cysteine + Cyanide => Thiosulfate + 3-Cyano-L-alanine; cofactor Pyridoxal phosphate; rate law Hill Cooperativity; recombinant; pH 8.5, 25 °C; concentration(Cyanide) 0.01 M, kcat 1.8 ± 0 s^-1, S_half(S-Sulfo-L-cysteine) 0.0065 ± 0.0003 M, concentration(Pyridoxal phosphate) 0.001 M, concentration(S-Sulfo-L-cysteine) 0.001 to 0.01 M, Hill coefficient(S-Sulfo-L-cysteine) 6.5 ± 1.2, kcat/Km(S-Sulfo-L-cysteine) 300 M^-1 s^-1, concentration(unknown compound) 0.001 mg/ml
  - S-Sulfo-L-cysteine + Cyanide => 3-Cyano-L-alanine + Thiosulfate; cofactor Pyridoxal phosphate; rate law Michaelis-Menten; recombinant; pH 8.5, 25 °C; Km(Cyanide) 0.0024 ± 0.0004 M, Hill coefficient(Cyanide) 1.5 ± 0.3, concentration(S-Sulfo-L-cysteine) 0.01 M, kcat 1.8 ± 0 s^-1, concentration(Cyanide) 0.001 to 0.01 M, kcat/Km(Cyanide) 700 M^-1 s^-1, concentration(Pyridoxal phosphate) 0.001 M, concentration(unknown compound) 0.001 mg/ml
Caenorhabditis elegans: cysteine synthase (EC 2.5.1.47), cysl-2 (O45679). Source: Biochemical properties of nematode O-acetylserine(thiol)lyase paralogs imply their distinct roles in hydrogen sulfide homeostasis (PMID 24100226).
  - S-Sulfo-L-cysteine + Cyanide => 3-Cyano-L-alanine + Thiosulfate; cofactor Pyridoxal phosphate; rate law Michaelis-Menten; recombinant; pH 8.5, 25 °C; concentration(Pyridoxal phosphate) 0.001 M, concentration(unknown compound) 0.001 mg/ml, concentration(Cyanide) 0.01 M, kcat/Km(S-Sulfo-L-cysteine) 7000 M^-1 s^-1, kcat 2.8 ± 0.2 s^-1, concentration(S-Sulfo-L-cysteine) 0.0001 to 0.01 M, Km(S-Sulfo-L-cysteine) 0.0004 ± 0.0002 M, Hill coefficient(S-Sulfo-L-cysteine) 1 ± 0.9
  - S-Sulfo-L-cysteine + Cyanide => Thiosulfate + 3-Cyano-L-alanine; cofactor Pyridoxal phosphate; rate law Michaelis-Menten; recombinant; pH 8.5, 25 °C; concentration(Cyanide) 0.001 to 0.01 M, Km(Cyanide) 0.0008 ± 0.0001 M, kcat/Km(Cyanide) 3500 M^-1 s^-1, kcat 2.8 ± 0.2 s^-1, concentration(S-Sulfo-L-cysteine) 0.01 M, Hill coefficient(Cyanide) 1.1 ± 0.2, concentration(Pyridoxal phosphate) 0.001 M, concentration(unknown compound) 0.001 mg/ml
Caenorhabditis elegans: cysteine synthase (EC 2.5.1.47), cysl-1 (Q93244). Source: Biochemical properties of nematode O-acetylserine(thiol)lyase paralogs imply their distinct roles in hydrogen sulfide homeostasis (PMID 24100226).
  - Cyanide + S-Sulfo-L-cysteine => 3-Cyano-L-alanine + Thiosulfate; cofactor Pyridoxal phosphate; rate law Michaelis-Menten; recombinant; pH 8.5, 25 °C; Km(Cyanide) 0.0093 ± 0.0019 M, concentration(S-Sulfo-L-cysteine) 0.01 M, Hill coefficient(Cyanide) 1.4 ± 0.3, concentration(unknown compound) 0.001 mg/ml, concentration(Pyridoxal phosphate) 0.001 M, concentration(Cyanide) 0.001 to 0.01 M